Relations of Homo sapiens 4-methylumbelliferone in HumanCyc, through Pathway Commons
These relations were computed from reaction records, so a cited paper may support only one of the underlying steps.

4-methylumbelliferone is produced from 4-methylumbelliferyl acetate.